Curated model of A. baumannii ATCC 19606 (BioModels MODEL2406250008): Sphingolipid metabolism
Organism: Acinetobacter baumannii ATCC 19606 = CIP 70.34 = JCM 6841
2 reactions and 4 genes.

- H2O + Sulfatide ⇌ Sulfate + Galactosylceramide in the cytoplasm. Sulfatide sulfohydrolase (EC 3.1.6.1, 3.1.6.8), encoded by PROKKA_00240.
- CMP-2-aminoethylphosphonate + N-Acylsphingosine ⇌ Ceramide 2-aminoethylphosphonate + CMP in the cytoplasm. 4'-phosphopantetheinyl transferase (EC 2.7.8.-), encoded by PROKKA_00611 or PROKKA_02178 or PROKKA_00984.

Genes: PROKKA_00240, PROKKA_00611, PROKKA_02178, PROKKA_00984